Regulated entity: carbon dioxide
Type: small molecule
Organism: Homo sapiens
Identifier: CHEBI:16526

Curated causal relations that act on it:
Glycine cleavage system (complex: DLD, GLDC, GCSH, AMT) up-regulates the quantity of carbon dioxide (small molecule) by chemical modification.
  Evidence (PMID 16051266; Homo sapiens): The glycine cleavage system is a mitochondrial multienzyme system composed of four proteins termed P, H, T and L-protein, and catalyzes the reversible oxidation of glycine yielding carbon dioxide, ammonia, 5,10-methylenetetrahydrofolate (5,10-CH2-H4folate), and reduced pyridine nucleotide.